Organism: Pseudomonas fluorescens (strain ATCC BAA-477 / NRRL B-23932 / Pf-5)

Sub-pathway: N-carbamoylputrescine from agmatine
Step 1 of 1: Agmatine deiminase, gene aguA (PFL_0308), UniProt Q4KJX9, EC 3.5.3.12
  agmatine + H2O = N-carbamoylputrescine + NH4(+) [RHEA:18037]
  Evidence for the pathway: by sequence model

Pathway: putrescine biosynthesis via agmatine pathway (amine and polyamine biosynthesis) in Pseudomonas fluorescens (strain ATCC BAA-477 / NRRL B-23932 / Pf-5).
